# cobalamin 5'-phosphate synthase (Adenosylcobinamide-GDP ribazoletransferase, cobS, UniProt A6V8S8)

Organism: Pseudomonas paraeruginosa PA7
EC: 2.7.8.26

## Function
Joins adenosylcobinamide-GDP and alpha-ribazole to generate adenosylcobalamin (Ado-cobalamin). Also synthesizes adenosylcobalamin 5'-phosphate from adenosylcobinamide-GDP and alpha-ribazole 5'-phosphate.

## Reactions catalysed
N1-(5-Phospho-a-D-ribosyl)-5,6-dimethylbenzimidazole + Adenosylcobinamide-GDP => Hydrogen Ion + GMP + adenosylcobalamin 5'-phosphate